Organism: Mycobacterium tuberculosis (strain ATCC 25177 / H37Ra)

Sub-pathway: sn-glycerol 3-phosphate from glycerol
Step 1 of 1: Glycerol kinase, gene glpK (MRA_3731), UniProt A5U920, EC 2.7.1.30
  glycerol + ATP = sn-glycerol 3-phosphate + ADP + H(+) [RHEA:21644]
  Regulation: Inhibited by fructose 1,6-bisphosphate (FBP).
  Evidence for the pathway: by sequence model

Pathway: glycerol degradation via glycerol kinase pathway (polyol metabolism) in Mycobacterium tuberculosis (strain ATCC 25177 / H37Ra).
